A drug

Properties:
- Formula: C29H33FN2O4. H2SO4
- Exact mass: 590.2098
- Mol weight: 590.66

Efficacy:
- Platelet aggregation inhibitor, Coagulation factor II receptor (PAR1) antagonist

Diseases:
- Myocardial infarction

Targets:
- F2R (PAR1)

Pathways of the targets:
- Calcium signaling pathway (hsa04020)
- cAMP signaling pathway (hsa04024)
- Neuroactive ligand-receptor interaction (hsa04080)
- Complement and coagulation cascades (hsa04610)
- Platelet activation (hsa04611)

Metabolism:
- Enzyme: CYP3A4, CYP2J2

Class:
- Blood modifier agent
- DG01950  Antithrombotic agent
- DG01712  Antiplatelet agent
- Metabolizing enzyme substrate
- DG02954  CYP2J2 substrate
- DG01633  CYP3A/CYP3A4 substrate
- DG02913  CYP3A4 substrate

This drug is Vorapaxar sulfate (JAN/USAN).
KEGG drug D09766
Also called: Zontivity (TN)

Classification:
- Anatomical Therapeutic Chemical (ATC) classification > B BLOOD AND BLOOD FORMING ORGANS > B01 ANTITHROMBOTIC AGENTS > B01A ANTITHROMBOTIC AGENTS > B01AC Platelet aggregation inhibitors excl. heparin > B01AC26 Vorapaxar
- USP drug classification > Blood Products and Modifiers > Anticoagulants > PAR-1 Antagonist > Vorapaxar
- Drug groups > Blood modifier agent > DG01950  Antithrombotic agent > DG01712  Antiplatelet agent > DG01349  Vorapaxar
- Drug groups > Metabolizing enzyme substrate > DG02954  CYP2J2 substrate > DG01349  Vorapaxar
- Drug groups > Metabolizing enzyme substrate > DG01633  CYP3A/CYP3A4 substrate > DG02913  CYP3A4 substrate > DG01349  Vorapaxar
- Target-based classification of drugs > G Protein-coupled receptors > Rhodopsin family > Thrombin > F2R (PAR1)
- New drug approvals in the USA [br08319.html] > New molecular entities and new therapeutic biological products
- New drug approvals in Europe [br08329.html] > European public assessment reports (EPAR) authorised medicine
- New drug approvals in the USA, Europe and Japan [br08328.html] > Approval dates by FDA, EMA and PMDA
- Drug metabolizing enzymes and transporters [br08309.html] > Drug metabolizing enzymes

Comment:
- ATC code: B01AC26
- Chemical structure group: DG01349

Cross-references:
- CAS: 705260-08-8
- PubChem: 124490506
- LigandBox: D09766
